Candidate Homo sapiens genes, from OCR of the figure and alias matching: MAPK8, MAPK9, MAPK10, SLC2A1, BAX, CASP12, CASP14, CASP1, NGF, CASP3, CASP4, CASP5, CASP6, CASP7, CASP8, CASP9, JUN, CASP2, CASP10

Caption: CEP-1347 blocks cell death, and JNK acts upstream of the divergence of cell death pathways. A, CEP-1347 blocks the development of competence-to-die by cytochromec and the Bax-dependent release of cytochromec, which cooperate to activate caspases.B, NGF regulates metabolism via both activating and inhibiting signaling pathways. Stimulation of metabolism appears to result from the inhibition of JNK signaling because NGF-deprived neurons display active metabolic rates in the presence of the JNK inhibitor CEP-1347. A second pathway independent of JNK activation would account for the difference between NGF-maintained cultures and NGF-deprived CEP-1347-maintained neurons. Here metabolism is represented by polysomes (right bottom, protein synthesis), mitochondrial activity (right center), and glucose uptake (right top, Glut, a glucose transporter).
Paper: Inhibition of the c-Jun N-Terminal Kinase Signaling Pathway by the Mixed Lineage Kinase Inhibitor CEP-1347 (KT7515) Preserves Metabolism and Growth of Trophic Factor-Deprived Neurons. Charles A. Harris, et al. J Neurosci. 2002 Jan 1;22(1):103-113. PMC6757592, F11
Pathway figure: CEP-1347 blocks cell death, and JNK acts upstream of the divergence of cell death pathways
